# Ethyl nicotinate
KEGG drug D08274
Also called: Nicotine acid ethyl ester; Mucotherm (TN)

## Properties
  Formula: C8H9NO2
  Exact mass: 151.0633
  Mol weight: 151.16

## Efficacy
  Supplement (vitamin B)

## Cross-references
  CAS: 614-18-6
  PubChem: 96024961
  ChEBI: 192166
  LigandBox: D08274
  NIKKAJI: J27.971D
